Phosmet: biotransformation pathway (enviPath, Eawag-Soil (single-step))

Phosmet degraded rapidly in soil under aerobic and anaerobic conditions to a large variety of products. Phosmet undergoes the basic reactions typical for dialkyl aryl dithiophosphate triesters. This includes desulfuration to form the oxon and cleavage of the “anhydride bond” (at either the carbon-sulfur bond or the sulfur-phosphorus bond) to split the molecule into dialkyl phosphate moiety and an aryl moiety with or without a sulfhydryl group depending on the point of cleavage. The aryl moiety is further degraded through a variety of reactions, including sulfhydryl group oxidation to sulfonic acid, sulfhydryl group methylation followed by sulfoxidation, and imide bond cleavage. Ultimately, mineralisation to carbon dioxide occurs. The metabolite N-Hydroxymethyl phthalamic acid occurred with an amount >10 % of applied radioactivity and therefore, N-Hydroxymethyl phthalamic acid has to be considered as major metabolite. None metabolite was found above 10% under aerobic conditions.

Transformation steps:
1. COP(=S)(OC)SCN1C(=O)C2=C(C=CC=C2)C1=O => C1=CC2=C(C=C1)C(=O)N(CS)C2=O
2. COP(=S)(OC)SCN1C(=O)C2=C(C=CC=C2)C1=O => COCN1C(=O)C2=C(C=CC=C2)C1=O
3. COP(=S)(OC)SCN1C(=O)C2=C(C=CC=C2)C1=O => COP(=O)(OC)SCN1C(=O)C2=C(C=CC=C2)C1=O
4. COP(=S)(OC)SCN1C(=O)C2=C(C=CC=C2)C1=O => Dimethyldithiophosphate (COP(=S)(OC)S)
5. COP(=S)(OC)SCN1C(=O)C2=C(C=CC=C2)C1=O => COP(O)OC
6. C1=CC2=C(C=C1)C(=O)N(CS)C2=O => C1=CC2=C(C=C1)C(=O)N(CS(=O)O)C2=O
7. C1=CC2=C(C=C1)C(=O)N(CS)C2=O => CSCN1C(=O)C2=C(C=CC=C2)C1=O
8. COCN1C(=O)C2=C(C=CC=C2)C1=O => COCNC(=O)C1=C(C=CC=C1)C(=O)O
9. COP(=O)(OC)SCN1C(=O)C2=C(C=CC=C2)C1=O => C1=CC2=C(C=C1)C(=O)N(CS)C2=O
10. COP(=O)(OC)SCN1C(=O)C2=C(C=CC=C2)C1=O => PIMOH (N-Hydroxymethyl phthalimide acid) (C1=CC2=C(C=C1)C(=O)N(CO)C2=O)
11. C1=CC2=C(C=C1)C(=O)N(CS(=O)O)C2=O => C1=CC(=C(C=C1)C(=O)O)C(=O)NCS(=O)(=O)O
12. CSCN1C(=O)C2=C(C=CC=C2)C1=O => CS(=O)CN1C(=O)C2=C(C=CC=C2)C1=O
13. CSCN1C(=O)C2=C(C=CC=C2)C1=O => CSCNC(=O)C1=C(C=CC=C1)C(=O)O
14. COCNC(=O)C1=C(C=CC=C1)C(=O)O => COCN1C(=O)C2=C(C=CC=C2)C1=O
15. PIMOH (N-Hydroxymethyl phthalimide acid) (C1=CC2=C(C=C1)C(=O)N(CO)C2=O) => Phtalimide (C1=CC2=C(C=C1)C(=O)NC2=O)
16. PIMOH (N-Hydroxymethyl phthalimide acid) (C1=CC2=C(C=C1)C(=O)N(CO)C2=O) => C1=CC(=C(C=C1)C(=O)O)C(=O)NCO
17. CS(=O)CN1C(=O)C2=C(C=CC=C2)C1=O => CS(=O)(=O)CN1C(=O)C2=C(C=CC=C2)C1=O
18. CS(=O)CN1C(=O)C2=C(C=CC=C2)C1=O => CS(=O)CNC(=O)C1=C(C=CC=C1)C(=O)O
19. CSCNC(=O)C1=C(C=CC=C1)C(=O)O => CS(=O)CNC(=O)C1=C(C=CC=C1)C(=O)O
20. Phtalimide (C1=CC2=C(C=C1)C(=O)NC2=O) => Phthalamic acid (C1=CC(=C(C=C1)C(=O)O)C(=O)N)
21. CS(=O)(=O)CN1C(=O)C2=C(C=CC=C2)C1=O => CS(=O)(=O)CNC(=O)C1=C(C=CC=C1)C(=O)O
22. CS(=O)CNC(=O)C1=C(C=CC=C1)C(=O)O => CS(=O)(=O)CNC(=O)C1=C(C=CC=C1)C(=O)O
23. Phthalamic acid (C1=CC(=C(C=C1)C(=O)O)C(=O)N) => Phthalic acid (C1=CC(=C(C=C1)C(=O)O)C(=O)O)